Caption: This figure illustrates the interaction mechanism of structure, environment, and function in the forest ecosystem. The core pathway is as follows: SBFM optimizes the stand's spatial structure, which regulates the understory microclimate (light, temperature, humidity, wind speed), subsequently influencing soil and microbial processes (mineralization, immobilization, sequestration, litter decomposition, etc.), ultimately affecting stand quality (structure, productivity and health), thus forming a complete ecological chain
Paper: Optimizing forest structure for sustainability: a review of structure-based management effects on stand quality. Qiming Liao, et al. For Res (Fayettev). 2025;5(NA). PMC12648026, F7
Pathway figure: This figure illustrates the interaction mechanism of structure, environment, and function in the forest ecosystem
